CdhB, Carnitine dehydrogenase-related gene B (cdhB, PA5385)

Organism: Pseudomonas aeruginosa PAO1
Location: Unknown
General function: carnitine catabolic process

Gene Ontology:
Process: carnitine catabolic process